varespladib
Oryctolagus cuniculus, Comparative Toxicogenomics Database, MeSH C117948

Varespladib results in decreased activity of protein:
- PLA2G2A (PMID 10027849)
